Intracellular demand in Shigella boydii Sb227
Subsystem of iSBO_1134, a genome-scale metabolic model of Shigella boydii Sb227. It holds 7 reactions.

Boundary reactions, cytosol, leaves the system: P-Cresol; 5'-deoxyribose; Aminoacetaldehyde; S-Adenosyl-4-methylthio-2-oxobutanoate; (2R,4S)-2-methyl-2,3,3,4-tetrahydroxytetrahydrofuran; Oxamate.
Boundary reactions, periplasm, leaves the system: 2 3 2'3' Tetrakis beta hydroxymyristoyl D glucosaminyl 1 6 beta D glucosamine 1 4' bisphosphate.